Relations of Homo sapiens EPPK1 in Comparative Toxicogenomics Database, through Pathway Commons
Pathway Commons computed the links between genes from records about chemicals. Many just mean that two genes share a chemical or a treatment in the cited papers.

EPPK1 has its expression controlled by FGF2 [PMID 37664457]; NOG [PMID 27188386]; TGFB1 [PMID 30165855].
EPPK1 has its state changed by OGA.
EPPK1 is affected by (-)-demecolcine [PMID 23649840]; (-)-epigallocatechin 3-gallate [PMID 31195006]; 17beta-estradiol [PMID 30165855, 31614463]; 2,3,7,8-tetrachlorodibenzodioxine [PMID 26238291]; 5-fluorouracil [PMID 16510598]; BKM120 [PMID 36139627]; Lactic Acid [PMID 30851411]; Licochalcone B [PMID 33647349]; N(alpha)-methyl-L-tryptophan [PMID 31054353]; N-methyl-4-phenylpyridinium [PMID 24810058]; Nor-9-carboxy-delta9-THC [PMID 30521419]; S-(1,2-dichlorovinyl)-L-cysteine [PMID 35811015]; acrolein [PMID 32699268]; aflatoxin B1 [PMID 30157460]; alpha-pinene [PMID 32699268]; aristolochic acid A [PMID 33212167]; benzo[a]pyrene [PMID 22316170, 27901495]; benzo[a]pyrene diol epoxide I [PMID 19150397, 20018196]; benzo[e]pyrene [PMID 30157460]; bis(2-chloroethyl) sulfide [PMID 19845377, 25102026]; bis(2-ethylhexyl) phthalate [PMID 31163220]; bisphenol A [PMID 31675489, 31715268]; caffeine [PMID 31195006, 35688186]; calcitriol [PMID 26485663]; coumarin [PMID 35688186].
EPPK1 is affected by crocidolite asbestos [PMID 29523930]; dicrotophos [PMID 28302478]; dorsomorphin [PMID 27188386]; doxorubicin [PMID 29803840]; enzyme inhibitor [PMID 23301498]; ethyl methanesulfonate [PMID 23649840]; folic acid [PMID 21867686]; formaldehyde [PMID 23649840]; hydrogen peroxide [PMID 20044591]; irinotecan [PMID 18927307]; ivermectin [PMID 32959892]; lipopolysaccharide [PMID 35811015]; methapyrilene [PMID 30157460]; methyl methanesulfonate [PMID 23649840]; methylisothiazolinone [PMID 31629900]; methylmercury chloride [PMID 28001369]; mono(2-ethylhexyl) phthalate [PMID 36695872]; nickel atom [PMID 24768652, 25583101]; ozone [PMID 32699268]; paracetamol [PMID 26690555]; perfluorooctane-1-sulfonic acid [PMID 27153767]; ribonucleotide; sodium arsenite [PMID 29361514, 34032870]; sotorasib [PMID 36139627]; titanium dioxide [PMID 34973136].
EPPK1 is affected by torcetrapib [PMID 23228038]; trametinib [PMID 36139627]; trichostatin A [PMID 24935251, 26272509, 27188386]; triclosan [PMID 30510588]; urethane [PMID 28818685]; valproic acid [PMID 24935251, 28001369, 29154799]; volatile organic compound [PMID 32699268].